Pathway: N-acetylmuramate degradation
Organism: Escherichia coli (strain K12)

Class: Amino-sugar metabolism

Member: N-acetylmuramic acid 6-phosphate etherase, gene murQ (b2428), UniProt P76535, EC 4.2.1.126
  N-acetyl-D-muramate 6-phosphate + H2O = N-acetyl-D-glucosamine 6-phosphate + (R)-lactate [RHEA:26410] PMID:15983044
  Function: Specifically catalyzes the cleavage of the D-lactyl ether substituent of MurNAc 6-phosphate, producing GlcNAc 6-phosphate and D-lactate. Is required for growth on MurNAc as the sole source of carbon and energy. Together with AnmK, is also required for the utilization of anhydro-N-acetylmuramic acid (anhMurNAc) either imported from the medium or derived from its own cell wall murein, and thus plays a role in cell wall recycling.
Regulator: HTH-type transcriptional regulator MurR, gene murR (b2427), UniProt P77245
  Function: Represses the expression of the murPQ operon involved in the uptake and degradation of N-acetylmuramic acid (MurNAc). Binds to two adjacent inverted repeats within the operator region. MurNAc 6-phosphate, the substrate of MurQ, is the specific inducer that weakens binding of MurR to the operator. Also represses its own transcription.
  Evidence for the pathway: experimental (PMID:18723630)
